EC 6.6.1.2: cobaltochelatase (BRENDA)
Reaction: ATP + hydrogenobyrinic acid a,c-diamide + Co2+ + H2O = ADP + phosphate + cob(II)yrinic acid a,c-diamide + H+
Class: Ligases > Forming nitrogen—metal bonds > Forming coordination complexes
Synonyms: CbiK, cobalt chelatase, cobaltochelatase, CobN-CobST, CobNST, CobN–CobST, gene cobN/gene cobS cobaltochelatase, holocobalamin synthase, hydrogenobyrinic acid a,c-diamide cobaltochelatase
BRENDA pathways: vitamin B12 metabolism
KEGG pathways: Porphyrin metabolism
MetaCyc pathways: cob(II)yrinate a,c-diamide biosynthesis II (late cobalt incorporation)

Protein in Pseudomonas denitrificans (nom. rej.): studied in [Debussche 1993]; cobS (P29933), cobT (P29934), cobN (Q9HZQ3), cobN (P29929) [Debussche 1992]
Natural substrates and products in Pseudomonas denitrificans (nom. rej.): ATP + hydrogenobyrinic acid a,c-diamide + Co2+ -> ADP + phosphate + cob(II)yrinic acid a,c-diamide + H+ [Debussche 1993]; hydrogenobyrinic acid a,c-diamide + ATP + Co2+ -> ADP + phosphate + cob(II)yrinic acid a,c-diamide + H+ [Debussche 1992]
Substrates and products in Pseudomonas denitrificans (nom. rej.): ATP + hydrogenobyrinic acid a,c-diamide + Co2+ -> ADP + phosphate + cob(II)yrinic acid a,c-diamide + H+ [Debussche 1992]; CTP + hydrogenobyrinic acid a,c-diamide + Co2+ -> CDP + phosphate + cob(II)yrinic acid a,c-diamide + H+ (45% of activity with respect to ATP) [Debussche 1992]; dATP + hydrogenobyrinic acid a,c-diamide + Co2+ -> dADP + phosphate + cob(II)yrinic acid a,c-diamide + H+ (65% of activity with respect to ATP) [Debussche 1992]; ITP + hydrogenobyrinic acid a,c-diamide + Co2+ -> IDP + phosphate + cob(II)yrinic acid a,c-diamide + H+ (5% of activity with respect to ATP) [Debussche 1992]
Metals and ions in Pseudomonas denitrificans (nom. rej.): Mg2+ (ATP binding cation) [Debussche 1992]
Inhibitors (-) in Pseudomonas denitrificans (nom. rej.): adenylyl (beta,gamma-methylene)-diphosphonate (50% inhibition at 5 mM) [Debussche 1992]; adenylyl-imidodiphosphate (50% inhibition at 2 mM) [Debussche 1992]; ADP (50% inhibition at 8 mM) [Debussche 1992]; AMP (15% inhibition at 10 mM) [Debussche 1992]; Cu2+ (50% inhibition at 0.002 mM) [Debussche 1992]; diphosphate (50% inhibition at 5 mM) [Debussche 1992]; Fe2+ (50% inhibition at 0.05 mM) [Debussche 1992]; N-ethylmaleimide (50% inhibition at 0.005 mM) [Debussche 1992]; Ni2+ (50% inhibition at 0.003 mM) [Debussche 1992]; Zn2+ (50% inhibition at 0.0005 mM) [Debussche 1992]
KM in Pseudomonas denitrificans (nom. rej.): 0.000085 mM for hydrogenobyrinic acid a,c-diamide (pH 8.0, 30°C) [Debussche 1992]; 0.0042 mM for Co2+ (pH 8.0, 30°C) [Debussche 1992]; 0.22 mM for ATP (pH 8.0, 30°C) [Debussche 1992]
Specific activity in Pseudomonas denitrificans (nom. rej.): 0.0057 units for CobST subunit, 1 unit of CobN is defined as the amount of CobST necessary to reconstruct 1 unit of the entire complex. 0.006 for CobN subunit, 1 unit of CobN is defined as the amount of CobN necessary to reconstruct 1 unit of the entire complex [Debussche 1992]
Subunits in Pseudomonas denitrificans (nom. rej.): trimer (1 * 140000, CobN + 1 * 38000, namely CobS + 1 * 80000, namely CobT, gel filtration, SDS-PAGE) [Debussche 1992]
Molecular weight in Pseudomonas denitrificans (nom. rej.): 38000 Da (1 * 140000, CobN + 1 * 38000, namely CobS + 1 * 80000, namely CobT, gel filtration, SDS-PAGE) [Debussche 1992]; 80000 Da (1 * 140000, CobN + 1 * 38000, namely CobS + 1 * 80000, namely CobT, gel filtration, SDS-PAGE) [Debussche 1992]; 140000 Da (1 * 140000, CobN + 1 * 38000, namely CobS + 1 * 80000, namely CobT, gel filtration, SDS-PAGE) [Debussche 1992]; 258000 Da (gel filtration) [Debussche 1992]
Purification in Pseudomonas denitrificans (nom. rej.): purification includes: Mono Q HR 10/10, Penyl-Superose and Mono Q HR 5/5 chromatographies for CobN subunit, Mono Q HR 10/10, Phenyl-Superose and AGATP for CobST subunit [Debussche 1992]
Names used in Pseudomonas denitrificans (nom. rej.): cobalt chelatase [Debussche 1992]; cobaltochelatase [Debussche 1992]; CobN-CobST [Debussche 1992]; CobNST [Debussche 1992]; gene cobN/gene cobS cobaltochelatase [Debussche 1992]; holocobalamin synthase [Debussche 1992]; hydrogenobyrinic acid a,c-diamide cobaltochelatase [Debussche 1992]

Protein in Desulfovibrio vulgaris: studied in [Romao 2011]
Substrates and products in Desulfovibrio vulgaris: the protein binds cobalt via residues His154, Glu184, and His216 [Romao 2011]
Cofactors in Desulfovibrio vulgaris: heme b [Romao 2011]
Localisation in Desulfovibrio vulgaris: periplasm [Romao 2011]
Subunits in Desulfovibrio vulgaris: tetramer [Romao 2011]
Crystal structure in Desulfovibrio vulgaris: hanging drop vapor diffusion method, using 100 mM Tris-HCl. pH 8.5, containing 2.0 M ammonium sulfate [Romao 2011]
Names used in Desulfovibrio vulgaris: CbiK [Romao 2011]

Protein in Salmonella enterica: studied in [Romao 2011]
Cofactors in Salmonella enterica: heme b [Romao 2011]
Localisation in Salmonella enterica: periplasm [Romao 2011]
Subunits in Salmonella enterica: tetramer [Romao 2011]
Crystal structure in Salmonella enterica: hanging drop vapor diffusion method, using 100 mM Tris-HCl. pH 8.5, containing 2.0 M ammonium sulfate [Romao 2011]
Names used in Salmonella enterica: CbiK [Romao 2011]

Protein in Priestia megaterium: studied in [Moore 2014]
Natural substrates and products in Priestia megaterium: ATP + hydrogenobyrinic acid a,c-diamide + Co2+ + H2O -> ADP + phosphate + cob(II)yrinic acid a,c-diamide + H+ [Moore 2014]
Cofactors in Priestia megaterium: ATP [Moore 2014]
Expression in Priestia megaterium: down-regulated (Co2+ decreases the levels of the enzyme) [Moore 2014]
Names used in Priestia megaterium: CbiXL [Moore 2014]; cobaltochelatase [Moore 2014]

Protein in Brucella melitensis: cobaltochelatase consists of three subunits, CobN, CobS and CobT, while subunits CobS and CobT form a chaperone-like complex, characteristic for the AAA+ class of proteins [Lundqvist 2009]
Natural substrates and products in Brucella melitensis: ATP + hydrogenobyrinic acid a,c-diamide + Co2+ => ADP + phosphate + cob(II)yrinic acid a,c-diamide + H+ [Lundqvist 2009]
Cloning in Brucella melitensis: subunits separately overexpressed in Escherichia coli BL21star (DE3)pLysS [Lundqvist 2009]
Names used in Brucella melitensis: cobaltochelatase [Lundqvist 2009]

Protein in Priestia megaterium DSM 319: studied in [Moore 2014]
Natural substrates and products in Priestia megaterium DSM 319: ATP + hydrogenobyrinic acid a,c-diamide + Co2+ + H2O -> ADP + phosphate + cob(II)yrinic acid a,c-diamide + H+ [Moore 2014]

References:
[Debussche 1993] Debussche, L.; Thibaut, D.; Cameron, B.; Crouzet, J.; Blanche, F. Biosynthesis of the corrin macrocycle of coenzyme B12 in Pseudomonas denitrificans (1993), J. Bacteriol., 175, 7430-7440.
[Debussche 1992] Debussche, L.; Couder, M.; Thibaut, D.; Cameron, B.; Crouzet, J.; Blanche, F. Assay, purification, and characterization of cobaltochelatase, a unique complex enzyme catalyzing cobalt insertion in hydrogenobyrinic acid a,c-diamide during coenzime B12 biosynthesis in Pseudomonas denitrificans (1992), J. Bacteriol., 174, 7445-7451.
[Lundqvist 2009] Lundqvist, J.; Elmlund, D.; Heldt, D.; Deery, E.; Soederberg, C.A.; Hansson, M.; Warren, M.; Al-Karadaghi, S. The AAA(+) motor complex of subunits CobS and CobT of cobaltochelatase visualized by single particle electron microscopy (2009), J. Struct. Biol., 167, 227-234.
[Romao 2011] Romao, C.V.; Ladakis, D.; Lobo, S.A.; Carrondo, M.A.; Brindley, A.A.; Deery, E.; Matias, P.M.; Pickersgill, R.W.; Saraiva, L.M.; Warren, M.J. Evolution in a family of chelatases facilitated by the introduction of active site asymmetry and protein oligomerization (2011), Proc. Natl. Acad. Sci. USA, 108, 97-102.
[Moore 2014] Moore, S.J.; Mayer, M.J.; Biedendieck, R.; Deery, E.; Warren, M.J. Towards a cell factory for vitamin B12 production in Bacillus megaterium bypassing of the cobalamin riboswitch control elements (2014), New Biotechnol., 31, 553-561 .